Caption: Glycolysis generates various metabolic intermediates that support cell growth and provide metabolites for secondary pathways. Glucose metabolism produces pyruvate, regardless of oxygen availability. In aerobic conditions, pyruvate enters the TCA cycle and participates in OXPHOS. In contrast, under low oxygen conditions, cells undergo anaerobic glycolysis, resulting in the production of lactate as a byproduct. AML cells heavily rely on glycolysis, making them particularly vulnerable to treatment with glycolytic inhibitors. The glycolytic inhibitors are indicated in the red boxes. Figure created with BioRender.com
Paper: Understanding and Targeting Metabolic Vulnerabilities in Acute Myeloid Leukemia: An Updated Comprehensive Review. Sridevi Addanki, et al. Cancers (Basel). 2025 Apr;17(8). PMC12025543, F2
Pathway figure: Glycolysis generates various metabolic intermediates that support cell growth and provide metabolites for secondary pathways
